STAB1: innate immunity interactions
Curated in InnateDB. Organism: Homo sapiens.

STAB1 interacts with GULP1 (physical association). anti tag coimmunoprecipitation, epithelial cell, ovary cell line, PMID 20599701
STAB1 interacts with SPARC (physical association). phage display, PMID 16670288; solid phase assay, PMID 16670288
STAB1 physically interacts with GULP1 (physical interaction). pull down, PMID 20599701